EC 3.4.21.22: coagulation factor IXa (BRENDA) (part 4 of 5)
Reaction: Selective cleavage of Arg-/-Ile bond in factor X to form factor Xa
KM in Homo sapiens: 2.1 mM for 4-methylsulfonyl-D-Leu-Gly-Arg-p-nitroanilide (mutant enzyme FIXagamma225P) [Schmidt 2005]; 3.1 mM for 4-methylsulfonyl-D-Leu-Gly-Arg-p-nitroanilide (mutant enzyme FIXagamma225P, in presence of 200 mM Na+) [Schmidt 2005]; 4.5 mM for 4-methylsulfonyl-D-Leu-Gly-Arg-p-nitroanilide (wild type enzyme FIXa, in presence of 5 mM Ca2+ and 185 mM Na+) [Schmidt 2005]; 7.3 mM for 4-methylsulfonyl-D-Leu-Gly-Arg-p-nitroanilide (mutant enzyme FIXagamma225P, in presence of 5 mM Ca2+ and 185 mM Na+) [Schmidt 2005]; 7.9 mM for 4-methylsulfonyl-D-Leu-Gly-Arg-p-nitroanilide (mutant enzyme FIXagamma225P, in presence of 200 mM Ca2+) [Schmidt 2005]; 8.7 mM for 4-methylsulfonyl-D-Leu-Gly-Arg-p-nitroanilide (wild type enzyme FIXa, in presence of 200 mM Ca2+) [Schmidt 2005]; kinetic determination of the affinity for factor IXa-factor VIIIa complex formation, effect of ethylene glycol at 30% on reaction kinetics, overview [Misenheimer 2007]; 0.000001 mM for Factor X (pH 7.4, 22°C, recombinant mutant N178A the intrinsic tenase complex, in absence of ethylene glycol) [Misenheimer 2007]; 0.0000052 mM for Factor X (pH 7.4, 22°C, recombinant mutant R165A the intrinsic tenase complex, in absence of ethylene glycol) [Misenheimer 2007]; 0.0000073 mM for Factor X (pH 7.4, 22°C, recombinant mutant K126A the intrinsic tenase complex, in absence of ethylene glycol) [Misenheimer 2007]; 0.0000085 mM for Factor X (pH 7.4, 22°C, recombinant mutants N129A and K132A, each in the intrinsic tenase complex, in absence of ethylene glycol) [Misenheimer 2007]; 0.0000096 mM for Factor X (pH 7.4, 22°C, recombinant wild-type enzyme the intrinsic tenase complex, in absence of ethylene glycol) [Misenheimer 2007]; 0.000048 mM for Factor X (pH 7.4, 22°C, recombinant mutant K132A the intrinsic tenase complex, in presence of 30% ethylene glycol) [Misenheimer 2007]; 0.000055 mM for Factor X (pH 7.4, 22°C, recombinant wild-type enzyme the intrinsic tenase complex, in presence of 30% ethylene glycol) [Misenheimer 2007]; 0.000061 mM for Factor X (pH 7.4, 22°C, recombinant mutant N129A the intrinsic tenase complex, in presence of 30% ethylene glycol) [Misenheimer 2007]; 0.000067 mM for Factor X (pH 7.4, 22°C, recombinant mutant R165A the intrinsic tenase complex, in presence of 30% ethylene glycol) [Misenheimer 2007]; 0.00008 mM for Factor X (pH 7.4, 22°C, recombinant mutant N178A the intrinsic tenase complex, in presence of 30% ethylene glycol) [Misenheimer 2007]; 0.000089 mM for Factor X (pH 7.4, 22°C, recombinant mutant K126A the intrinsic tenase complex, in presence of 30% ethylene glycol) [Misenheimer 2007]
KM in Homo sapiens: steady-state kinetics of wild-type and mutant enzymes n presence or absence of NaCl [Yang 2006]; 2.2 mM for CH3SO2-D-Leu-Gly-Arg-4-nitroanilide (pH 7.5, 37°C, recombinant wild-type enzyme, in absence of NaCl) [Yang 2006]; 2.2 mM for CH3SO2-D-Leu-Gly-Arg-4-nitroanilide (pH 7.5, 37°C, recombinant wild-type enzyme, in presence of 0.2 M NaCl) [Yang 2006]; 1.7 mM for CH3SO2-D-Leu-Gly-Arg-4-nitroanilide (pH 7.5, 22°C, in presence of 5 mM Ca2+ and 0.2 M ChCl) [Gopalakrishna 2006]; 2.2 mM for CH3SO2-D-Leu-Gly-Arg-4-nitroanilide (pH 7.5, 22°C, in presence of 5 mM Ca2+ with or without presence of 0.2 M LiCl) [Gopalakrishna 2006]; 2.3 mM for CH3SO2-D-Leu-Gly-Arg-4-nitroanilide (pH 7.5, 22°C, in presence of 5 mM Ca2+ and 0.2 M NaCl) [Gopalakrishna 2006]; 3.2 mM for CH3SO2-D-Leu-Gly-Arg-4-nitroanilide (pH 7.5, 22°C, in presence of 5 mM Ca2+ and 0.2 M RbCl) [Gopalakrishna 2006]; 0.000011 mM for Factor X (wild type FIXa, FX activation in presence of FVIIIa) [Hartmann 2009]; 0.000013 mM for Factor X (mutant Y94F/A95aK/K98T/Y177F/I213V/E219G, FX activation in presence of FVIIIa) [Hartmann 2009]; 0.000013 mM for Factor X (plasma-derived FIXa, FX activation in presence of FVIIIa) [Hartmann 2009]; 0.000014 mM for Factor X (mutant Y94F/K98T/Y177F, FX activation in presence of FVIIIa) [Hartmann 2009]; 0.000015 mM for Factor X (mutant Y94F/K98T, FX activation in presence of FVIIIa) [Hartmann 2009]; 0.000017 mM for Factor X (mutant Y94F/K98T/Y177F/I213V/E219, FX activation in presence of FVIIIa) [Hartmann 2009]; 0.00004 mM for Factor X (mutant Y94F/K98T/Y177F/I213V/E219, FX activation in absence of FVIIIa) [Hartmann 2009]; 0.000055 mM for Factor X (mutant Y94F/A95aK/K98T/Y177F/I213V/E219G, FX activation in absence of FVIIIa) [Hartmann 2009]; 0.000065 mM for Factor X (plasma-derived FIXa, FX activation in absence of FVIIIa) [Hartmann 2009]; 0.000068 mM for Factor X (mutant Y94F/K98T/Y177F, FX activation in absence of FVIIIa) [Hartmann 2009]; 0.000068 mM for Factor X (wild type FIXa, FX activation in absence of FVIIIa) [Hartmann 2009]; 0.000083 mM for Factor X (mutant Y94F/K98T, FX activation in absence of FVIIIa) [Hartmann 2009]; 0.000038 mM for Factor X (FIXa/FXa chimera in which the 39-loop of the protease is replaced with the corresponding loop of FXa, in TBS containing 0.1 mg/ml bovine serum albumin, 0.1% polyethylene glycol (PEG) 8000, and 5 mM Ca2+, at 22°C, pH not specified in the publication) [Yang 2010]; 0.000071 mM for Factor X (wild type enzyme, in TBS containing 0.1 mg/ml bovine serum albumin, 0.1% polyethylene glycol (PEG) 8000, and 5 mM Ca2+, at 22°C, pH not specified in the publication) [Yang 2010]
KM in Homo sapiens: 1.2 mM for L-Leu-Gly-L-Arg-4-nitroanilide (FIXa/FXa chimera in which the 39-loop of the protease is replaced with the corresponding loop of FXa, in 0.02 M Tris-HCl (pH 7.5) buffer containing 0.1 M NaCl, 0.1 mg/ml bovine serum albumin, 33% ethylene glycol, and 5 mM Ca2+, at 22°C) [Yang 2010]; 2.3 mM for L-Leu-Gly-L-Arg-4-nitroanilide (wild type enzyme, in 0.02 M Tris-HCl (pH 7.5) buffer containing 0.1 M NaCl, 0.1 mg/ml bovine serum albumin, 33% ethylene glycol, and 5 mM Ca2+, at 22°C) [Yang 2010]; 0.00002877 mM for Factor X (wild type enzyme, in the presence of factor VIIIa, at pH 7.4 and 37°C) [Perot 2015]; 0.00005793 mM for Factor X (mutant enzyme E410N, in the presence of factor VIIIa, at pH 7.4 and 37°C) [Perot 2015]; 0.00006988 mM for Factor X (mutant enzyme E410L, in the presence of factor VIIIa, at pH 7.4 and 37°C) [Perot 2015]; 0.0000751 mM for Factor X (mutant enzyme E410H, in the presence of factor VIIIa, at pH 7.4 and 37°C) [Perot 2015]; 0.00008004 mM for Factor X (mutant enzyme E410A, in the presence of factor VIIIa, at pH 7.4 and 37°C) [Perot 2015]; 0.0002227 mM for Factor X (mutant enzyme E410N, in the absence of factor VIIIa, at pH 7.4 and 37°C) [Perot 2015]; 0.0002241 mM for Factor X (mutant enzyme E410A, in the absence of factor VIIIa, at pH 7.4 and 37°C) [Perot 2015]; 0.000231 mM for Factor X (mutant enzyme E410H, in the absence of factor VIIIa, at pH 7.4 and 37°C) [Perot 2015]; 0.0002328 mM for Factor X (mutant enzyme E410L, in the absence of factor VIIIa, at pH 7.4 and 37°C) [Perot 2015]; 0.0004478 mM for Factor X (wild type enzyme, in the absence of factor VIIIa, at pH 7.4 and 37°C) [Perot 2015]
kcat in Homo sapiens: 2.01 s-1 for methoxycarbonyl-D-Nle-Gly-Arg-p-nitroanilide (rFIXa, at pH 7.4, in the presence of 33% v/v ethylene glycol) [Sturzebecher 1997]; 5.67 s-1 for methylsulfonyl-D-cyclohexylglycyl-Gly-Arg-p-nitroanilide (rFIXa, at pH 7.4, in the presence of 33% v/v ethylene glycol) [Sturzebecher 1997]; 6.11 s-1 for methylsulfonyl-D-hexahydrotyrosyl-Gly-Arg-p-nitroanilide (rFIXa, at pH 7.4, in the presence of 33% v/v ethylene glycol) [Sturzebecher 1997]; 12.3 s-1 for Factor X (factor IXaAL) [Ahmed 1990]; 20.8 s-1 for Factor X (factor IXaCH) [Ahmed 1990]; 31.2 s-1 for Factor X [Ahmed 1990]; 43.9 s-1 for Factor X (factor IXaAL, platelet-bound) [Ahmed 1990]; 44.5 s-1 for Factor X [Ahmed 1990]; 110 s-1 for Factor X (factor IXaCH , platelet-bound) [Ahmed 1990]; 0.00016 s-1 for Factor X (25°C, pH 7.4) [Blostein 2000]; 0.00023 s-1 for Factor X (25°C, pH 7.4, in the presence of GIGAVLKVLTTGLPALISSWIKRKRQQ) [Blostein 2000]; 0.00025 s-1 for Factor X (25°C, pH 7.4, in the presence of TRYLRIHPQSWVHQIALRMEV) [Blostein 2000]; the catalytic efficiency kcat/Km, of phospholipid vesicles containing 20 or 35% phosphatidylethanolamine and no phosphatidylserine is 5.5fold higher than that of vesicles containing 1% phosphatidylserine and no phosphatidylethanolamine [Falls 2000]; for 2-[5-Amino-2-(4-fluoro-phenyl)-6-oxo-6H-pyrimidin-1-yl]-N-(1-benzyl-2-oxo-2-thiazol-2-yl-ethyl)-acetamide (the catalytic efficiency kcat/Km, of phospholipid vesicles containing 20 or 35% phosphatidylethanolamine and no phosphatidylserine is 5.5fold higher than that of vesicles containing 1% phosphatidylserine and no phosphatidylethanolamine) [Falls 2000]; 0.38 s-1 for Factor X (25°C, pH 7.4, in the presence of phospholipid vesicle containing 79% phosphatidylcholine, 1% phosphatidylserine and 20% phosphatidylethanolamine) [Falls 2000]; 0.001 s-1 for Factor X (in the presence of 0.1 mM phospholipid and 5 mM Ca2+) [Bajaj 2001]; 3.5 s-1 for Factor X [Yang 2003]; 13.2 s-1 for CH3SO2-D-Leu-Gly-L-Arg-p-nitroanilide [Yang 2003]; 0.0008 s-1 for Factor X [Butenas 2004]; 2.9 s-1 for Factor X (mutant enzyme rFIXa104A, 5 units/ml FVIIIa and SFLLRN-activated platelets supplemented with bovine serum albumine (2 mg/ml) and 5 mM CaCl2, at 37 °C) [Yang 2004]; 2.9 s-1 for Factor X (mutant enzyme rFIXa94A, 5 units/ml FVIIIa and SFLLRN-activated platelets supplemented with bovine serum albumine (2 mg/ml) and 5 mM CaCl2, at 37 °C) [Yang 2004]; 3.3 s-1 for Factor X (mutant enzyme rFIXa107A, 5 units/ml FVIIIa and SFLLRN-activated platelets supplemented with bovine serum albumine (2 mg/ml) and 5 mM CaCl2, at 37 °C) [Yang 2004]
kcat in Homo sapiens: 3.4 s-1 for Factor X (plasma-derived FIXa, 5 units/ml FVIIIa and SFLLRN-activated platelets supplemented with bovine serum albumine (2 mg/ml) and 5 mM CaCl2, at 37 °C) [Yang 2004]; 3.8 s-1 for Factor X (mutant enzyme rFIXa105A, 5 units/ml FVIIIa and SFLLRN-activated platelets supplemented with bovine serum albumine (2 mg/ml) and 5 mM CaCl2, at 37 °C) [Yang 2004]; 4.1 s-1 for Factor X (mutant enzyme rFIXa90A, 5 units/ml FVIIIa and SFLLRN-activated platelets supplemented with bovine serum albumine (2 mg/ml) and 5 mM CaCl2, at 37 °C) [Yang 2004]; 5.2 s-1 for Factor X (mutant enzyme rFIXa91A, 5 units/ml FVIIIa and SFLLRN-activated platelets supplemented with bovine serum albumine (2 mg/ml) and 5 mM CaCl2, at 37 °C) [Yang 2004]; 16.6 s-1 for Factor X (mutant enzyme rFIXa89A, 5 units/ml FVIIIa and SFLLRN-activated platelets supplemented with bovine serum albumine (2 mg/ml) and 5 mM CaCl2, at 37 °C) [Yang 2004]; 0.005 s-1 for 4-methylsulfonyl-D-Leu-Gly-Arg-p-nitroanilide (mutant enzyme FIXagamma225P) [Schmidt 2005]; 0.058 s-1 for 4-methylsulfonyl-D-Leu-Gly-Arg-p-nitroanilide (mutant enzyme FIXagamma225P, in presence of 200 mM Na+) [Schmidt 2005]; 0.42 s-1 for 4-methylsulfonyl-D-Leu-Gly-Arg-p-nitroanilide (wild type enzyme FIXa) [Schmidt 2005]; 0.63 s-1 for 4-methylsulfonyl-D-Leu-Gly-Arg-p-nitroanilide (wild type enzyme FIXa, in presence of 200 mM Na+) [Schmidt 2005]; 0.78 s-1 for 4-methylsulfonyl-D-Leu-Gly-Arg-p-nitroanilide (mutant enzyme FIXagamma225P, in presence of Ca2+ and 185 mM Na+) [Schmidt 2005]; 0.89 s-1 for 4-methylsulfonyl-D-Leu-Gly-Arg-p-nitroanilide (mutant enzyme FIXagamma225P, in presence of 200 mM Ca2+) [Schmidt 2005]; 3.15 s-1 for 4-methylsulfonyl-D-Leu-Gly-Arg-p-nitroanilide (wild type enzyme FIXa, in presence of 200 mM Ca2+) [Schmidt 2005]; 3.38 s-1 for 4-methylsulfonyl-D-Leu-Gly-Arg-p-nitroanilide (wild type enzyme FIXa, in presence of Ca2+ and 185 mM Na+) [Schmidt 2005]; 1.9 s-1 for Factor X (pH 7.4, 22°C, recombinant mutant R165A the intrinsic tenase complex, in absence of ethylene glycol) [Misenheimer 2007]; 5.08 s-1 for Factor X (pH 7.4, 22°C, recombinant mutant N178A the intrinsic tenase complex, in absence of ethylene glycol) [Misenheimer 2007]; 5.2 s-1 for Factor X (pH 7.4, 22°C, recombinant mutant K126A the intrinsic tenase complex, in absence of ethylene glycol) [Misenheimer 2007]; 5.47 s-1 for Factor X (pH 7.4, 22°C, recombinant mutant K132A the intrinsic tenase complex, in absence of ethylene glycol) [Misenheimer 2007]
kcat in Homo sapiens: 5.51 s-1 for Factor X (pH 7.4, 22°C, recombinant wild-type enzyme the intrinsic tenase complex, in absence of ethylene glycol) [Misenheimer 2007]; 5.6 s-1 for Factor X (pH 7.4, 22°C, recombinant mutant N129A the intrinsic tenase complex, in absence of ethylene glycol) [Misenheimer 2007]; 600 s-1 for Factor X (pH 7.4, 22°C, recombinant mutant N178A the intrinsic tenase complex, in presence of 30% ethylene glycol) [Misenheimer 2007]; 1000 s-1 for Factor X (pH 7.4, 22°C, recombinant mutant R165A the intrinsic tenase complex, in presence of 30% ethylene glycol) [Misenheimer 2007]; 1340 s-1 for Factor X (pH 7.4, 22°C, recombinant wild-type enzyme and mutant N129A, each in the intrinsic tenase complex, in presence of 30% ethylene glycol) [Misenheimer 2007]; 1780 s-1 for Factor X (pH 7.4, 22°C, recombinant mutant K132A the intrinsic tenase complex, in presence of 30% ethylene glycol) [Misenheimer 2007]; 1999 s-1 for Factor X (pH 7.4, 22°C, recombinant mutant K126A the intrinsic tenase complex, in presence of 30% ethylene glycol) [Misenheimer 2007]; 18.5 s-1 for CH3SO2-D-Leu-Gly-Arg-4-nitroanilide (pH 7.5, 37°C, recombinant wild-type enzyme, in absence of NaCl) [Yang 2006]; 20.2 s-1 for CH3SO2-D-Leu-Gly-Arg-4-nitroanilide (pH 7.5, 37°C, recombinant wild-type enzyme, in presence of 0.2 M NaCl) [Yang 2006]; 18.5 s-1 for CH3SO2-D-Leu-Gly-Arg-4-nitroanilide (pH 7.5, 22°C, in presence of 5 mM Ca2+) [Gopalakrishna 2006]; 19 s-1 for CH3SO2-D-Leu-Gly-Arg-4-nitroanilide (pH 7.5, 22°C, in presence of 5 mM Ca2+ and 0.2 M LiCl) [Gopalakrishna 2006]; 20.2 s-1 for CH3SO2-D-Leu-Gly-Arg-4-nitroanilide (pH 7.5, 22°C, in presence of 5 mM Ca2+ and 0.2 M NaCl) [Gopalakrishna 2006]; 21.3 s-1 for CH3SO2-D-Leu-Gly-Arg-4-nitroanilide (pH 7.5, 22°C, in presence of 5 mM Ca2+ and 0.2 M ChCl) [Gopalakrishna 2006]; 21.9 s-1 for CH3SO2-D-Leu-Gly-Arg-4-nitroanilide (pH 7.5, 22°C, in presence of 5 mM Ca2+ and 0.2 M RbCl) [Gopalakrishna 2006]; 0.00011 s-1 for Factor X (mutant Y94F/K98T/Y177F, FX activation in presence of FVIIIa) [Hartmann 2009]; 0.00017 s-1 for Factor X (wild type FIXa, FX activation in presence of FVIIIa) [Hartmann 2009]; 0.0002 s-1 for Factor X (mutant Y94F/A95aK/K98T/Y177F/I213V/E219G, FX activation in presence of FVIIIa) [Hartmann 2009]; 0.00021 s-1 for Factor X (plasma-derived FIXa, FX activation in absence of FVIIIa) [Hartmann 2009]; 0.00022 s-1 for Factor X (plasma-derived FIXa, FX activation in presence of FVIIIa) [Hartmann 2009]; 0.00029 s-1 for Factor X (wild type FIXa, FX activation in absence of FVIIIa) [Hartmann 2009]
kcat in Homo sapiens: 0.0003 s-1 for Factor X (mutant Y94F/K98T, FX activation in presence of FVIIIa) [Hartmann 2009]; 0.00033 s-1 for Factor X (mutant Y94F/K98T/Y177F, FX activation in absence of FVIIIa) [Hartmann 2009]; 0.00059 s-1 for Factor X (mutant Y94F/K98T, FX activation in absence of FVIIIa) [Hartmann 2009]; 0.00088 s-1 for Factor X (mutant Y94F/K98T/Y177F/I213V/E219, FX activation in presence of FVIIIa) [Hartmann 2009]; 0.001 s-1 for Factor X (mutant Y94F/A95aK/K98T/Y177F/I213V/E219G, FX activation in absence of FVIIIa) [Hartmann 2009]; 0.0022 s-1 for Factor X (mutant Y94F/K98T/Y177F/I213V/E219, FX activation in absence of FVIIIa) [Hartmann 2009]; 1 s-1 for Factor X (FIXa/FXa chimera in which the 39-loop of the protease is replaced with the corresponding loop of FXa, in TBS containing 0.1 mg/ml bovine serum albumin, 0.1% polyethylene glycol (PEG) 8000, and 5 mM Ca2+, at 22°C, pH not specified in the publication) [Yang 2010]; 3.5 s-1 for Factor X (wild type enzyme, in TBS containing 0.1 mg/ml bovine serum albumin, 0.1% polyethylene glycol (PEG) 8000, and 5 mM Ca2+, at 22°C, pH not specified in the publication) [Yang 2010]; 17.5 s-1 for L-Leu-Gly-L-Arg-4-nitroanilide (FIXa/FXa chimera in which the 39-loop of the protease is replaced with the corresponding loop of FXa, in 0.02 M Tris-HCl (pH 7.5) buffer containing 0.1 M NaCl, 0.1 mg/ml bovine serum albumin, 33% ethylene glycol, and 5 mM Ca2+, at 22°C) [Yang 2010]; 21.4 s-1 for L-Leu-Gly-L-Arg-4-nitroanilide (wild type enzyme, in 0.02 M Tris-HCl (pH 7.5) buffer containing 0.1 M NaCl, 0.1 mg/ml bovine serum albumin, 33% ethylene glycol, and 5 mM Ca2+, at 22°C) [Yang 2010]; 0.048 s-1 for Factor X (in the presence of emicizumab, pH and temperature not specified in the publication) [Kitazawa 2018]; 2.1 s-1 for Factor X (in the presence of factor VIIIa, pH and temperature not specified in the publication) [Kitazawa 2018]; 0.00096 s-1 for Factor X (mutant enzyme E410H, in the absence of factor VIIIa, at pH 7.4 and 37°C) [Perot 2015]; 0.00096 s-1 for Factor X (mutant enzyme E410N, in the absence of factor VIIIa, at pH 7.4 and 37°C) [Perot 2015]; 0.00105 s-1 for Factor X (mutant enzyme E410A, in the absence of factor VIIIa, at pH 7.4 and 37°C) [Perot 2015]; 0.0012 s-1 for Factor X (mutant enzyme E410L, in the absence of factor VIIIa, at pH 7.4 and 37°C) [Perot 2015]; 0.00127 s-1 for Factor X (wild type enzyme, in the absence of factor VIIIa, at pH 7.4 and 37°C) [Perot 2015]; 0.00157 s-1 for Factor X (wild type enzyme, in the presence of factor VIIIa, at pH 7.4 and 37°C) [Perot 2015]
kcat in Homo sapiens: 0.00248 s-1 for Factor X (mutant enzyme E410N, in the presence of factor VIIIa, at pH 7.4 and 37°C) [Perot 2015]; 0.00361 s-1 for Factor X (mutant enzyme E410L, in the presence of factor VIIIa, at pH 7.4 and 37°C) [Perot 2015]; 0.00397 s-1 for Factor X (mutant enzyme E410H, in the presence of factor VIIIa, at pH 7.4 and 37°C) [Perot 2015]; 0.00399 s-1 for Factor X (mutant enzyme E410A, in the presence of factor VIIIa, at pH 7.4 and 37°C) [Perot 2015]
kcat/KM in Homo sapiens: 0.00011 mM-1 s-1 for D-Leu-Phg-Arg-4-nitroanilide (mutant Y94F/K98T/Y177F) [Hartmann 2009]; 0.00011 mM-1 s-1 for D-Leu-Phg-Arg-4-nitroanilide (plasma-derived FIXa) [Hartmann 2009]; 0.00012 mM-1 s-1 for D-Leu-Phg-Arg-4-nitroanilide (mutant Y94F/A95aK/K98T/Y177F/I213V/E219G) [Hartmann 2009]; 0.00015 mM-1 s-1 for D-Leu-Phg-Arg-4-nitroanilide (wild type FIXa) [Hartmann 2009]; 0.00025 mM-1 s-1 for D-Leu-Phg-Arg-4-nitroanilide (mutant Y94F/K98T/Y177F/I213V/E219) [Hartmann 2009]; 0.00037 mM-1 s-1 for D-Leu-Phg-Arg-4-nitroanilide (mutant Y94F/K98T) [Hartmann 2009]; 0.83 mM-1 s-1 for Factor X (mutant Y94F/K98T/Y177F, FX activation in presence of FVIIIa) [Hartmann 2009]; 1.5 mM-1 s-1 for Factor X (mutant Y94F/A95aK/K98T/Y177F/I213V/E219G, FX activation in presence of FVIIIa) [Hartmann 2009]; 1.5 mM-1 s-1 for Factor X (wild type FIXa, FX activation in presence of FVIIIa) [Hartmann 2009]; 1.67 mM-1 s-1 for Factor X (plasma-derived FIXa, FX activation in presence of FVIIIa) [Hartmann 2009]; 2 mM-1 s-1 for Factor X (mutant Y94F/K98T, FX activation in presence of FVIIIa) [Hartmann 2009]; 3.17 mM-1 s-1 for Factor X (plasma-derived FIXa, FX activation in absence of FVIIIa) [Hartmann 2009]; 4.17 mM-1 s-1 for Factor X (wild type FIXa, FX activation in absence of FVIIIa) [Hartmann 2009]; 4.83 mM-1 s-1 for Factor X (mutant Y94F/K98T/Y177F, FX activation in absence of FVIIIa) [Hartmann 2009]; 5.33 mM-1 s-1 for Factor X (mutant Y94F/K98T/Y177F/I213V/E219, FX activation in presence of FVIIIa) [Hartmann 2009]; 7.17 mM-1 s-1 for Factor X (mutant Y94F/K98T, FX activation in absence of FVIIIa) [Hartmann 2009]; 18.17 mM-1 s-1 for Factor X (mutant Y94F/A95aK/K98T/Y177F/I213V/E219G, FX activation in absence of FVIIIa) [Hartmann 2009]; 55 mM-1 s-1 for Factor X (mutant Y94F/K98T/Y177F/I213V/E219, FX activation in absence of FVIIIa) [Hartmann 2009]; 9.3 mM-1 s-1 for L-Leu-Gly-L-Arg-4-nitroanilide (wild type enzyme, in 0.02 M Tris-HCl (pH 7.5) buffer containing 0.1 M NaCl, 0.1 mg/ml bovine serum albumin, 33% ethylene glycol, and 5 mM Ca2+, at 22°C) [Yang 2010]; 14.6 mM-1 s-1 for L-Leu-Gly-L-Arg-4-nitroanilide (FIXa/FXa chimera in which the 39-loop of the protease is replaced with the corresponding loop of FXa, in 0.02 M Tris-HCl (pH 7.5) buffer containing 0.1 M NaCl, 0.1 mg/ml bovine serum albumin, 33% ethylene glycol, and 5 mM Ca2+, at 22°C) [Yang 2010]; 25000 mM-1 s-1 for Factor X (FIXa/FXa chimera in which the 39-loop of the protease is replaced with the corresponding loop of FXa, in TBS containing 0.1 mg/ml bovine serum albumin, 0.1% polyethylene glycol (PEG) 8000, and 5 mM Ca2+, at 22°C, pH not specified in the publication) [Yang 2010]
kcat/KM in Homo sapiens: 49000 mM-1 s-1 for Factor X (wild type enzyme, in TBS containing 0.1 mg/ml bovine serum albumin, 0.1% polyethylene glycol (PEG) 8000, and 5 mM Ca2+, at 22°C, pH not specified in the publication) [Yang 2010]; 2.825 mM-1 s-1 for Factor X (wild type enzyme, in the absence of factor VIIIa, at pH 7.4 and 37°C) [Perot 2015]; 4.163 mM-1 s-1 for Factor X (mutant enzyme E410H, in the absence of factor VIIIa, at pH 7.4 and 37°C) [Perot 2015]; 4.326 mM-1 s-1 for Factor X (mutant enzyme E410N, in the absence of factor VIIIa, at pH 7.4 and 37°C) [Perot 2015]; 4.374 mM-1 s-1 for Factor X (mutant enzyme E410L, in the absence of factor VIIIa, at pH 7.4 and 37°C) [Perot 2015]; 4.693 mM-1 s-1 for Factor X (mutant enzyme E410A, in the absence of factor VIIIa, at pH 7.4 and 37°C) [Perot 2015]; 42800 mM-1 s-1 for Factor X (mutant enzyme E410N, in the presence of factor VIIIa, at pH 7.4 and 37°C) [Perot 2015]; 49800 mM-1 s-1 for Factor X (mutant enzyme E410A, in the presence of factor VIIIa, at pH 7.4 and 37°C) [Perot 2015]; 51600 mM-1 s-1 for Factor X (mutant enzyme E410L, in the presence of factor VIIIa, at pH 7.4 and 37°C) [Perot 2015]; 52900 mM-1 s-1 for Factor X (mutant enzyme E410H, in the presence of factor VIIIa, at pH 7.4 and 37°C) [Perot 2015]; 54500 mM-1 s-1 for Factor X (wild type enzyme, in the presence of factor VIIIa, at pH 7.4 and 37°C) [Perot 2015]
Specific activity in Homo sapiens: relative coagulation and amidolytic activities of recombinant wild-type and mutant enzymes, overview [Misenheimer 2007]
Function in Homo sapiens: malfunction (factor IXa deficiency results in hemophilia) [Johnson 2010]; physiological function (factor IXa is a critical enzyme for the formation of stable blood clots) [Johnson 2010]; malfunction (hemophilia B is an inherited X-linked recessive bleeding disorder, due to a defect in human factor IX) [Perot 2015]
Localisation in Homo sapiens: extracellular [Misenheimer 2007, Neuenschwander 2006, Gale 2006, Scheiflinger 2008, Gopalakrishna 2006]
Source tissue in Homo sapiens: blood [Thompson 1986, Rohlena 2003]; endothelium (factor IXa binds specifically to the surface of endothelial cells) [Thompson 1986]; plasma [Bajaj 2001, Misenheimer 2007, Neuenschwander 2006, Gale 2006, Scheiflinger 2008, Gopalakrishna 2006, Hartmann 2009]; blood plasma [Lu 2004, Butenas 2004, Yang 2009, Yang 2010, Wang 2010b, Chang 2011, Sullenger 2012]; binding of a subpopulation of platelets to the enzyme is activated by the protease-activated receptor-1, PAR-1, requirring both release of calcium from internal stores and influx of extracellular calcium, overview [London 2006]; commercial preparation (from plasma) [Misenheimer 2007, Neuenschwander 2006, Gale 2006, Scheiflinger 2008, Gopalakrishna 2006]; plasma (factor IX circulates in plasma as a single chain inactive zymogen) [Yang 2006]; HEK-293 cell [Hartmann 2009]; keratinocyte [Hosseini 2010]
Post-translational modification in Homo sapiens: glycoprotein [Ahmad 2002]; proteolytic modification (purified factor IX is activated with human factor XIa) [Misenheimer 2007]; proteolytic modification (activation by purified factor X activator from the venom of Russells Vipe cleaving fIX after Arg180 to generate active enzyme fIXaalpha) [Neuenschwander 2006]; proteolytic modification (proteolytic cleavages at two peptide bonds after Arg145 and Arg180 by either one of two physiological activators, the factor VIIa-tissue factor complex or factor XIa, leads to removal of the activation peptide and conversion of fIX to a fully active enzyme consisting of a light and a heavy chain held together by a single disulfie bond) [Yang 2006]
Variants in Homo sapiens: D47G (factor IXaAL, causes lower rates of factor X activation, Asp47 and the cleavage of Arg145-Ala146 are important structural features required for specific, high affinity factor IXa binding to platelets in the presence of factors VIIIa and factor X) [Ahmed 1990]; R145H (factor IXaCH, causes lower rates of factor X activation, Asp47 and the cleavage of Arg145-Ala146 are important structural features required for specific, high affinity factor IXa binding to platelets in the presence of factors VIIIa and factor X) [Ahmed 1990]; R333Q (activation of factor X is not impaired) [Bajaj 2001]; G94R (33% of wild-type vmax) [Wilkinson 2002]; R94D (slight increase in vmax) [Wilkinson 2002]; Gla-domainless factor IXa (20000times lower kacat for factor X hydrolysis than wild-type) [Yang 2003]; R143A (4times lower kcat for factor X hydrolysis than wild-type Gla-domainless factor IXa) [Yang 2003]; R147A (3times lower kcat for factor X hydrolysis than wild-type Gla-domainless factor IXa) [Yang 2003]; R150 (similar kcat for factor X hydrolysis as wild-type Gla-domainless factor IXa) [Yang 2003]; K265A (no change in binding of anti fIX monoclonal antibodies CLB-fIX 14 and CLB-fIX 13) [Rohlena 2003]; N346D (no change in binding of anti fIX monoclonal antibodies CLB-fIX 14, no binding of anti fIX monoclonal antibody CLB-fIX 13) [Rohlena 2003]; rFIXa104A (recombinant FIXa alanine point mutation in loop 2 of the EGF2 domain) [Yang 2004]; rFIXa105A (recombinant FIXa alanine point mutation in loop 2 of the EGF2 domain) [Yang 2004]; rFIXa107A (recombinant FIXa alanine point mutation in loop 2 of the EGF2 domain) [Yang 2004]; rFIXa89A (recombinant FIXa alanine point mutation in loop 1 of the EGF2 domain) [Yang 2004]; rFIXa90A (recombinant FIXa alanine point mutation in loop 1 of the EGF2 domain) [Yang 2004]; rFIXa91A (recombinant FIXa alanine point mutation in loop 1 of the EGF2 domain) [Yang 2004]; rFIXa94A (recombinant FIXa alanine point mutation in loop 1 of the EGF2 domain) [Yang 2004]; FIXagamma225P (mutant enzyme) [Schmidt 2005]; K126A (site-directed mutagenesis, mutation in the heparin-binding exosite, the mutant shows reduced activity and altered tenase complex formation kinetics compared to the wild-type enzyme) [Misenheimer 2007]; K132A (site-directed mutagenesis, surface residue mutation, the mutant shows reduced activity and altered tenase complex formation kinetics compared to the wild-type enzyme) [Misenheimer 2007]; N129A (site-directed mutagenesis, surface residue mutation, the mutant shows reduced activity and altered tenase complex formation kinetics compared to the wild-type enzyme) [Misenheimer 2007]
Variants in Homo sapiens: N178A (site-directed mutagenesis, mutation in the heparin-binding exosite, the mutant shows reduced activity and altered tenase complex formation kinetics compared to the wild-type enzyme) [Misenheimer 2007]; R165A (site-directed mutagenesis, mutation in the heparin-binding exosite, the mutant shows reduced activity and altered tenase complex formation kinetics compared to the wild-type enzyme) [Misenheimer 2007]; K98A (site-directed mutagenesis,) [Neuenschwander 2006]; the modulatory effect of heparin can be completely abrogated by mutating a single amino acid residue in the 99-loop region of the extended fIXa active site cleft outside of the heparin binding exosite, overview [Neuenschwander 2006]; E186A (site-directed mutagenesis, the fIXa mutant exhibits normal activity towards a fIXa-specific chromogenic substrate in the presence of Ca2+ with no obvious requirement for Na+ in the reaction, the mutant interacts with factor VIIIa with near normal affinity and catalyzes the activation of factor X in the intrinsic Xase complex with a normal catalytic efficiency) [Yang 2006]; H185A (site-directed mutagenesis, the fIXa mutant exhibits normal activity towards a fIXa-specific chromogenic substrate in the presence of Ca2+ with no obvious requirement for Na+ in the reaction, the mutant interacts with factor VIIIa with near normal affinity and catalyzes the activation of factor X in the intrinsic Xase complex with a normal catalytic efficiency) [Yang 2006]; R188A (site-directed mutagenesis, the fIXa mutant exhibits normal activity towards a fIXa-specific chromogenic substrate in the presence of Ca2+ with no obvious requirement for Na+ in the reaction, the mutant interacts with factor VIIIa with near normal affinity and catalyzes the activation of factor X in the intrinsic Xase complex with a normal catalytic efficiency) [Yang 2006]; Y94F/A95aK/K98T/Y177F (mutation, higher clotting activity than wild type FIXa) [Hartmann 2009]; Y94F/A95aK/K98T/Y177F/I213V/E219G (about 6fold increased catalytic efficence compared to plasma-derived activated coagulation factor IX, higher clotting activity than wild type FIXa) [Hartmann 2009]; Y94F/K98T (increased catalytic efficence compared to plasma-derived activated coagulation factor IX, higher clotting activity than wild type FIXa) [Hartmann 2009]; Y94F/K98T/Y177F (increased catalytic efficence compared to plasma-derived activated coagulation factor IX, higher clotting activity than wild type FIXa) [Hartmann 2009]

References:
[Thompson 1986] Thompson, A.R. Structure, function and molecular defects of factor IX (1986), Blood, 67, 565-572.
[Sturzebecher 1997] Sturzebecher, J.; Kopetzki, E.; Bode, W.; Hopfner, K.P. Dramatic enhancement of the catalytic activity of coagulation factor IXa by alcohols (1997), FEBS Lett., 412, 295-300.
[Ahmed 1990] Ahmed, S.S.; Rawala-Sheikh, R.; Monroe, D.M.; Roberts, H.R.; Walsh, P.N. Comparative platelet binding and kinetic studies with normal and variant factor IXa molecules (1990), J. Biol. Chem., 265, 20907-20911.
[Blostein 2000] Blostein, M.D.; Rigby, A.C.; Furie, B.C.; Furie, B.; Gilbert, G.E. Amphipathic helices support function of blood coagulation factor IXa (2000), Biochemistry, 39, 12000-12006.
[Falls 2000] Falls, L.A.; Furie, B.; Furie, B.C. Role of phosphatidylethanolamine in assembly and function of the factor IXa-factor VIIIa complex on membrane surfaces (2000), Biochemistry, 39, 13216-13222.
[Ahmad 2002] Ahmad, S.S.; Walsh, P.N. Coordinate binding studies of the substrate (factor X) with the cofactor (factor VIII) in the assembly of the factor X activating complex on the activated platelet surface (2002), Biochemistry, 41, 11269-11276.
[Bajaj 2001] Bajaj, S.P.; Schmidt, A.E.; Mathur, A.; Padmanabhan, K.; Zhong, D.; Mastri, M.; Fay, P.J. Factor IXa:factor VIIIa interaction. helix 330-338 of factor ixa interacts with residues 558-565 and spatially adjacent regions of the a2 subunit of factor VIIIa (2001), J. Biol. Chem., 276, 16302-16309.
[Wilkinson 2002] Wilkinson, F.H.; London, F.S.; Walsh, P.N. Residues 88-109 of factor IXa are important for assembly of the factor X activating complex (2002), J. Biol. Chem., 277, 5725-5733.
[Yang 2003] Yang, L.; Manithody, C.; Olson, S.T.; Rezaie, A.R. Contribution of basic residues of the autolysis loop to the substrate and inhibitor specificity of factor IXa (2003), J. Biol. Chem., 278, 25032-25038.
[Rohlena 2003] Rohlena, J.; Kolkman, J.A.; Boertjes, R.C.; Mertens, K.; Lenting, P.J. Residues Phe342-Asn346 of activated coagulation factor IX contribute to the interaction with low density lipoprotein receptor-related protein (2003), J. Biol. Chem., 278, 9394-9401.
[Lu 2004] Lu, G.; Broze, G.J.; Krishnaswamy, S. Formation of factors IXa and Xa by the extrinsic pathway: differential regulation by tissue factor pathway inhibitor and antithrombin III (2004), J. Biol. Chem., 279, 17241-17249.
[Butenas 2004] Butenas, S.; Orfeo, T.; Gissel, M.T.; Brummel, K.E.; Mann, K.G. The significance of circulating factor IXa in blood (2004), J. Biol. Chem., 279, 22875-22882.
[Yang 2004] Yang, X.; Chang, Y.J.; Lin, S.W.; Walsh, P.N. Identification of residues Asn89, Ile90, and Val107 of the factor IXa second epidermal growth factor domain that are essential for the assembly of the factor X-activating complex on activated platelets (2004), J. Biol. Chem., 279, 46400-46405.
[Schmidt 2005] Schmidt, A.E.; Stewart, J.E.; Mathur, A.; Krishnaswamy, S.; Bajaj, S.P. Na+ site in blood coagulation factor IXa: effect on catalysis and factor VIIIa binding (2005), J. Mol. Biol., 350, 78-91.
[London 2006] London, F.S.; Marcinkiewicz, M.; Walsh, P.N. PAR-1-stimulated factor IXa binding to a small platelet subpopulation requires a pronounced and sustained increase of cytoplasmic calcium (2006), Biochemistry, 45, 7289-7298.
[Misenheimer 2007] Misenheimer, T.M.; Buyue, Y.; Sheehan, J.P. The heparin-binding exosite is critical to allosteric activation of factor IXa in the intrinsic tenase complex: the role of arginine 165 and factor X (2007), Biochemistry, 46, 7886-7895.
[Neuenschwander 2006] Neuenschwander, P.F.; Williamson, S.R.; Nalian, A.; Baker-Deadmond, K.J. Heparin modulates the 99-loop of factor IXa: effects on reactivity with isolated Kunitz-type inhibitor domains (2006), J. Biol. Chem., 281, 23066-23074.
[Gale 2006] Gale, A.J.; Radtke, K.P.; Cunningham, M.A.; Chamberlain, D.; Pellequer, J.L.; Griffin, J.H. Intrinsic stability and functional properties of disulfide bond-stabilized coagulation factor VIIIa variants (2006), J. Thromb. Haemost., 4, 1315-1322.
[Scheiflinger 2008] Scheiflinger, F.; Dockal, M.; Rosing, J.; Kerschbaumer, R.J. Enhancement of the enzymatic activity of activated coagulation factor IX by anti-factor IX antibodies (2008), J. Thromb. Haemost., 6, 315-322.
[Yang 2006] Yang, L.; Gopalakrishna, K.; Manithody, C.; Rezaie, A.R. Expression, purification and characterization of factor IX derivatives using a novel vector system (2006), Protein Expr. Purif., 50, 196-202.
[Gopalakrishna 2006] Gopalakrishna, K.; Rezaie, A.R. The influence of sodium ion binding on factor IXa activity (2006), Thromb. Haemost., 95, 936-941.
[Yang 2009] Yang, Y.H.; Chien, D.; Wu, M.; FitzGerald, J.; Grossman, J.M.; Hahn, B.H.; Hwang, K.K.; Chen, P.P. Novel autoantibodies against the activated coagulation factor IX (FIXa) in the antiphospholipid syndrome that interpose the FIXa regulation by antithrombin (2009), J. Immunol., 182, 1674-1680.
[Hartmann 2009] Hartmann, R.; Dockal, M.; Kammlander, W.; Panholzer, E.; Nicolaes, G.A.; Fiedler, C.; Rosing, J.; Scheiflinger, F. Factor IX mutants with enhanced catalytic activity (2009), J. Thromb. Haemost., 7, 1656-1662.
[Hosseini 2010] Hosseini, S.; Zomorodipour, A.; Jalal, R.; Sabouni, F.; Ataei, F. A study of the expression of functional human coagulation factor IX in keratinocytes using a nonviral vector regulated by K14 promoter (2010), Appl. Biochem. Biotechnol., 162, 1599-1611.
[Yang 2010] Yang, L.; Manithody, C.; Qureshi, S.H.; Rezaie, A.R. Role of the residues of the 39-loop in determining the substrate and inhibitor specificity of factor IXa (2010), J. Biol. Chem., 285, 28488-28495.
[Wang 2010b] Wang, S.; Beck, R.; Burd, A.; Blench, T.; Marlin, F.; Ayele, T.; Buxton, S.; Dagostin, C.; Malic, M.; Joshi, R.; Barry, J.; Sajad, M.; Cheung, C.; Shaikh, S.; Chahwala, S.; Chander, C.; Baumgartner, C.; Holthoff, H.P.; Murray, E.; Blackney, M.; Giddings, A. Structure based drug design: development of potent and selective factor IXa (FIXa) inhibitors (2010), J. Med. Chem., 53, 1473-1482.
[Chang 2011] Chang, L.; Yang, C.; Chua, A.; Lin, Y.; Lai, S. Sustained release of transgenic human factor IX: Preparation, characterization, and in vivo efficacy (2011), Mol. Pharm., 8, 1767-1774.
[Johnson 2010] Johnson, D.J.; Langdown, J.; Huntington, J.A. Molecular basis of factor IXa recognition by heparin-activated antithrombin revealed by a 1.7-A structure of the ternary complex (2010), Proc. Natl. Acad. Sci. USA, 107, 645-650.
[Sullenger 2012] Sullenger, B.; Woodruff, R.; Monroe, D.M. Potent anticoagulant aptamer directed against factor IXa blocks macromolecular substrate interaction (2012), J. Biol. Chem., 287, 12779-12786.
[Kitazawa 2018] Kitazawa, T.; Shima, M. Emicizumab, a humanized bispecific antibody to coagulation factors IXa and X with a factor VIIIa-cofactor activity (2018), Int. J. Hematol., 111, 20-30 .
[Perot 2015] Perot, E.; Enjolras, N.; Le Quellec, S.; Indalecio, A.; Girard, J.; Negrier, C.; Dargaud, Y. Expression and characterization of a novel human recombinant factor IX molecule with enhanced in vitro and in vivo clotting activity (2015), Thromb. Res., 135, 1017-1024 .